A compound

## Properties
- Formula: C7H16N4O2
- Exact mass: 188.1273
- Mol weight: 188.23

## Reactions
- L-Arginine + L-Lysine <=> L-Ornithine + this compound (R12506, EC 2.1.4.3)

The compound described above: Homoarginine
KEGG compound C01924
Also called: L-Homoarginine

## Cross-references
- CAS: 156-86-5
- PubChem: 5030
- ChEBI: 27747
- KNApSAcK: C00001364
- PDB-CCD: HRG[PDBj]
- J-GLOBAL: J24H
